Pathway figure: Schematic illustration for the potential mechanisms of PC4 in AIPC progression
Paper: The human positive cofactor 4 promotes androgen-independent prostate cancer development and progression through HIF-1α/β-catenin pathway. Peng Luo, et al. Am J Cancer Res. 2019;9(4):682-698. PMC6511634, F8
Automatic matches of the figure's words to Homo sapiens gene names (unchecked): CTNNB1, CDH1, CDK6

Caption: Schematic illustration for the potential mechanisms of PC4 in AIPC progression. In AIPC, PC4 can promote the expression of HIF-1α and enhance β-catenin signaling. On one hand, β-catenin activates c-Myc and modulates p21 mediated cyclin-dependent kinase-pRb pathway, that accelerates G1/S phase transition to promote cell proliferation in AIPC. On other hand, β-catenin regulates the EMT-related gene and promotes metastasis in AIPC.
